Reaction: Iron III chelated mycobactin T (MNXM1092971) = Fe(3+) (MNXM1370984) + a mycobactin (MNXM62700)
Not balanced or not checked.

The same reaction in each source database:
- BiGG: Iron III  chelated mycobactin T = Iron (Fe3+) + Mycobactin T

Names: Mycobactin Fe loading reaction spontaneous

Source identifiers: BiGG MCBTFUexs
MetaNetX MNXR159555
